L-galactonate 5-dehydrogenase
KEGG ortholog K23005
Symbol: lgaC
EC: 1.1.1.414

Reactions catalysed:
L-Galactonate + NAD+ <=> D-Tagaturonate + NADH + H+ (R12146)

Pathways:
Ascorbate and aldarate metabolism (map00053)
Metabolic pathways (map01100)

Functional classification:
Enzymes > 1. Oxidoreductases > 1.1  Acting on the CH-OH group of donors > 1.1.1  With NAD+ or NADP+ as acceptor > 1.1.1.414  L-galactonate 5-dehydrogenase

Cross-references:
COG: COG1063

References:
Hobbs ME et al. l-Galactose metabolism in Bacteroides vulgatus from the human gut microbiota. Biochemistry 53:4661-70 (2014) doi:10.1021/bi500656m
